An enzyme

Reaction:
  15-cis-phytoene + 4 acceptor = all-trans-lycopene + 4 reduced acceptor (overall reaction)
  (1a) 15-cis-phytoene + acceptor = all-trans-phytofluene + reduced acceptor
  (1b) all-trans-phytofluene + acceptor = all-trans-zeta-carotene + reduced acceptor
  (1c) all-trans-zeta-carotene + acceptor = all-trans-neurosporene + reduced acceptor
  (1d) all-trans-neurosporene + acceptor = all-trans-lycopene + reduced acceptor

Reactions in KEGG:
  all-trans-Phytofluene + Acceptor <=> all-trans-zeta-Carotene + Reduced acceptor (R04787)
  all-trans-zeta-Carotene + Reduced acceptor + Oxygen <=> all-trans-Neurosporene + 2 H2O + Acceptor (R04798)
  all-trans-Neurosporene + Reduced acceptor + Oxygen <=> Lycopene + Acceptor + 2 H2O (R04800)
  15-cis-Phytoene + Acceptor <=> all-trans-Phytofluene + Reduced acceptor (R09692)
  15-cis-Phytoene + 4 Acceptor <=> Lycopene + 4 Reduced acceptor (R09716)

Substrates:
  15-cis-phytoene; acceptor; all-trans-phytofluene; all-trans-zeta-carotene; all-trans-neurosporene

Products:
  all-trans-lycopene; reduced acceptor; all-trans-phytofluene; all-trans-zeta-carotene; all-trans-neurosporene

Pathways:
  Carotenoid biosynthesis (map00906)
  Metabolic pathways (map01100)
  Biosynthesis of secondary metabolites (map01110)

Name of this enzyme: phytoene desaturase (lycopene-forming)
EC 1.3.99.31
Class: Oxidoreductases > Acting on the CH-CH group of donors > With unknown physiological acceptors
Systematic name: 15-cis-phytoene:acceptor oxidoreductase (lycopene-forming)
Also called: 4-step phytoene desaturase; four-step phytoene desaturase; phytoene desaturase (ambiguous); CrtI (ambiguous)

Comment:
  Requires FAD. The enzyme is involved in carotenoid biosynthesis and catalyses up to four desaturation steps (cf. EC 1.3.99.28 [phytoene desaturase (neurosporene-forming)], EC 1.3.99.29 [phytoene desaturase (zeta-carotene-forming)] and EC 1.3.99.30 [phytoene desaturase (3,4-didehydrolycopene-forming)]).

Orthologs:
  phytoene desaturase (crtI, K10027)

History:
  EC 1.3.99.31 created 2011

References:
  Fraser PD et al. Expression in Escherichia coli, purification, and reactivation of the recombinant Erwinia uredovora phytoene desaturase. J Biol Chem 267:19891-5 (1992) PMID:1400305
